kappa-casein glycomacropeptide
Rattus norvegicus, Comparative Toxicogenomics Database, MeSH C020251

Kappa-casein glycomacropeptide results in decreased expression of mRNA:
- Muc3a (PMID 15867298)

Interactions in context:
- kappa-casein glycomacropeptide inhibits the reaction [Dextran Sulfate results in increased expression of FOXP3 mRNA] (PMID 20881082)
- kappa-casein glycomacropeptide inhibits the reaction [Dextran Sulfate results in increased expression of IL10 mRNA] (PMID 20881082)
- kappa-casein glycomacropeptide inhibits the reaction [Dextran Sulfate results in increased expression of IL17A mRNA] (PMID 20881082)
- kappa-casein glycomacropeptide inhibits the reaction [Dextran Sulfate results in increased expression of IL1B mRNA] (PMID 20881082)
- kappa-casein glycomacropeptide inhibits the reaction [Trinitrobenzenesulfonic Acid results in increased expression of IL1B mRNA] (PMID 15867298)
- kappa-casein glycomacropeptide inhibits the reaction [Trinitrobenzenesulfonic Acid results in increased expression of IL1RN mRNA] (PMID 15867298)
- kappa-casein glycomacropeptide inhibits the reaction [Dextran Sulfate results in increased expression of IL23A mRNA] (PMID 20881082)
- kappa-casein glycomacropeptide inhibits the reaction [Dextran Sulfate results in increased expression of IL6 mRNA] (PMID 20881082)
- kappa-casein glycomacropeptide inhibits the reaction [Dextran Sulfate results in increased activity of MPO protein] (PMID 20881082)
- kappa-casein glycomacropeptide inhibits the reaction [Trinitrobenzenesulfonic Acid results in increased expression of MUC4 mRNA] (PMID 15867298)
- kappa-casein glycomacropeptide inhibits the reaction [Trinitrobenzenesulfonic Acid results in increased expression of NOS2 protein] (PMID 15867298)
- kappa-casein glycomacropeptide inhibits the reaction [Trinitrobenzenesulfonic Acid results in increased expression of TFF3 mRNA] (PMID 15867298)
- kappa-casein glycomacropeptide inhibits the reaction [Dextran Sulfate results in increased expression of TGFB1 mRNA] (PMID 20881082)

Effects on cell and tissue processes:
- kappa-casein glycomacropeptide affects the reaction [Dextran Sulfate results in increased alkaline phosphatase activity], in Colon (PMID 20881082)
